Reaction: (S)-3-hydroxybutanoate + ATP + CoA = (3S)-3-hydroxybutanoyl-CoA + diphosphate + AMP
Mass and charge balanced.

The same reaction in each source database:
- SABIO-RK: ATP + Coenzyme A + (S)-3-Hydroxybutanoate = Diphosphate + AMP + (S)-3-Hydroxybutanoyl-CoA

Names: acetoacetate--CoA ligase
EC numbers: 6.2.1.16 (acetoacetate--CoA ligase)
Source identifiers: SABIO-RK 13053
MetaNetX MNXR131709
